BARX1 (BARX homeobox 1)
Homo sapiens, CollecTRI2

Regulator class: DNA-binding transcription factor
Content: signed links from curated resources and from text mining of abstracts (ExTRI2); counts in brackets are statements of an increase or a decrease

Activated targets (7):
- NKX3-2 (NK3 homeobox 2): ExTRI2; PMID 26057579
- PITX1 (paired like homeodomain 1): ExTRI2; PMID 26057579
- WT1 (WT1 transcription factor): ExTRI2; PMID 17855428
- SIX2 (SIX homeobox 2): ExTRI2; PMID 26057579
- PITX2 (paired like homeodomain 2): ExTRI2; PMID 26057579
- HSPA6 (heat shock protein family A (Hsp70) member 6): ExTRI2 (2 up, 0 down); PMID 36927457
- ISL1 (ISL LIM homeobox 1): ExTRI2; PMID 26057579

Repressed targets (5):
- NCAM1 (neural cell adhesion molecule 1): ExTRI2, GEREDB; PMID 12489161, 7669690
- MMP9 (matrix metallopeptidase 9): ExTRI2 (0 up, 2 down); PMID 29069753
- MGAT5 (alpha-1,6-mannosylglycoprotein 6-beta-N-acetylglucosaminyltransferase): ExTRI2 (0 up, 2 down); PMID 29069753
- SFRP2 (secreted frizzled related protein 2): ExTRI2; PMID 15809042
- SFRP1 (secreted frizzled related protein 1): ExTRI2; PMID 15809042

Targets with no sign in the literature, given a positive sign by the database's default rules (3):
- SOX9 (SRY-box transcription factor 9): GEREDB; PMID 20201966
- TPM2 (tropomyosin 2): GEREDB; PMID 11359793
- BMP1 (bone morphogenetic protein 1): ExTRI2; PMID 22084104
